MNXR135419: naphthalene 1,2-dioxygenase

Reaction: 2 ethylbenzene (MNXM2120) + O2 (MNXM735438) = 2 (S)-1-phenylethanol (MNXM730053)
Mass and charge balanced.
EC numbers: 1.14.12.12 (naphthalene 1,2-dioxygenase)

The same reaction in each source database:
- ModelSEED rxn06913: O2 + 2 Ethylenzene = 2 (S)-1-Phenylethanol
